IVF-ET对胎盘绒毛FAK信号通路基因表达的影响Effect of IVF-ET on gene expression of FAK signaling pathway in placental villi
体外受精-胚胎移植对早期胎盘黏着斑激酶信号通路的影响. , et al. Beijing Da Xue Xue Bao Yi Xue Ban. 2019 Feb 18;51(1):151-158. PMC7433558, F4

Candidate Homo sapiens genes, from OCR of the figure and alias matching: VASP, SRC, ILK, CTNNB1, CDC42, PTEN, CRK, BRAF, GRB2, BAD, BCL2
